Driver genetic alterations inducing AR reprogramming
Alterations in AR-FOXA1 signaling in prostate cancer progression and therapeutic resistance. Shuai Gao, et al. J Natl Cancer Cent. 2026 Feb;6(1). PMC12925880, F4

Driver genetic alterations inducing AR reprogramming. The schematic highlights key genetic mutations and alterations that contribute to AR pathway reprogramming in PCa. The effects of SPOP mutations, TP53 alterations, and FOXA1 mutations on AR signaling are not discussed in this section. AR, androgen receptor

Automatic matches of the figure's words to Homo sapiens gene names (unchecked): ZNF397, MYC, TMPRSS2, ERG, AR, CHD1, FOXA1, RB1, SPOP
Automatic matches of the figure's words to Mus musculus gene names (unchecked): Myc, Tmprss2, Erg, Ar, Chd1, Foxa1, Rb1, Spop
